Drug: Andexanet alfa (USAN/INN)
KEGG drug D11029
Also called: Andexanet alfa (genetical recombination) (JAN); Andexxa (TN); Ondexxya (TN)

[Properties]
  Type: Peptide
  Sequence: (heavy chain) IVGGQECKDG ECPWQALLIN EENEGFCGGT ILSEFYILTA AHCLYQAKRF KVRVGDRNTE QEEGGEAVHE VEVVIKHNRF TKETYDFDIA VLRLKTPITF RMNVAPACLP ERDWAESTLM TQKTGIVSGF GRTHEKGRQS TRLKMLEVPY VDRNSCKLSS SFIITQNMFC AGYDTKQEDA CQGDAGGPHV TRFKDTYFVT GIVSWGEGCA RKGKYGIYTK VTAFLKWIDR SMKTRGLPKA KSHAPEVITS SPLK (light chan) ANSFLFWNKY KDGDQCETSP CQNQGKCKDG LGEYTCTCLE GFEGKNCELF TRKLCSLDNG DCDQFCHEEQ NSVVCSCARG YTLADNGKAC IPTGPYPCGK QTLER (Disulfide bridge: H7-H12, H27-H43, H108-L98, H156-H170, H181-H209, L16-L27, L21-L36, L38-L47, L55-L66, L62-L75, L77-L90)

[Efficacy]
  Anticoagulant reversal (factor Xa inhibitors)

[Targets]
  F10a

[Pathways of the targets]
  Complement and coagulation cascades (hsa04610)

[Class]
  Blood modifier agent
  DG01950  Antithrombotic agent
  DG01662  Factor Xa inhibitor

[Classification]
  Anatomical Therapeutic Chemical (ATC) classification > V VARIOUS > V03 ALL OTHER THERAPEUTIC PRODUCTS > V03A ALL OTHER THERAPEUTIC PRODUCTS > V03AB Antidotes > V03AB38 Andexanet alfa
  Therapeutic category of drugs in Japan > 3  Agents affecting metabolism > 33  Blood and body fluid agents > 339  Miscellaneous > 3399  Others
  Drug groups > Blood modifier agent > DG01950  Antithrombotic agent > DG01662  Factor Xa inhibitor
  Target-based classification of drugs > Peptidases and inhibitors > Serine peptidases > Chymotrypsin family > F10a
  New drug approvals in Europe [br08329.html] > European public assessment reports (EPAR) authorised medicine
  New drug approvals in Japan [br08318.html] > Drugs with new active ingredients
  New drug approvals in the USA, Europe and Japan [br08328.html] > Approval dates by FDA, EMA and PMDA

[Comment]
  Ligand decoy
  Reversal of anticoagulation caused by factor Xa inhibitors
  Therapeutic category: 3399
  ATC code: V03AB38
  Product: D11029<JP/US>

[Cross-references]
  CAS: 1262449-58-0
  PubChem: 350078348
